MNXR103094: Propionate exchange

Reaction: propanoate [side 1] = propanoate [side 2]
Mass and charge balanced. Transport between compartments.

The same reaction in each source database:
- BiGG EX_ppa_e (Propionate exchange): Propionate (n-C3:0) [model boundary] = Propionate (n-C3:0) [extracellular]
- BiGG PPAtex (Propionate transport via diffusion): Propionate (n-C3:0) [periplasm] = Propionate (n-C3:0) [extracellular]
- BiGG PPAth (Propanoate transport, chloroplast): Propionate (n-C3:0) [chloroplast] = Propionate (n-C3:0) [cytosol]
- BiGG PPAtm (Propanoate transport, mitochondria): Propionate (n-C3:0) [mitochondrion] = Propionate (n-C3:0) [cytosol]
- BiGG PPAtr (Propionate transport, diffusion): Propionate (n-C3:0) [cytosol] = Propionate (n-C3:0) [extracellular]
- MetaCyc TRANS-RXN0-505: propanoate [outside] => propanoate [inside]
- ModelSEED rxn09172 (propionate transport via diffusion; PPAtex; Propionate transport, diffusion; TRANS-RXN0-505.cp; propanoate transport; transport of propionate (passive)): Propionate [inside] = Propionate [outside]
- ModelSEED rxn10836 (Propionate transport, diffusion; PPAtr; TRANS-RXN0-505.cp; propanoate transport; propionate transport via diffusion; transport of propionate (passive)): Propionate [outside] = Propionate [inside]
- ModelSEED rxn29233 (TRANS-RXN0-505.cp; Propionate transport, diffusion; propanoate transport; propionate transport via diffusion; transport of propionate (passive)): Propionate [outside] = Propionate [inside]
- ModelSEED rxn33397 (Propionate transport, diffusion; TRANS-RXN0-505.cp; TR_met1063_c_p; propanoate transport; propionate transport via diffusion; transport of propionate (passive)): Propionate [inside] = Propionate [outside]
- ModelSEED rxn34524 (propanoate transport, mitochondria; Propionate transport, diffusion; R_PPAtm; TRANS-RXN0-505.cp; propanoate transport; propionate transport via diffusion; transport of propionate (passive)): Propionate [inside] = Propionate [outside]
- VMH PPAt: Propionate [extracellular] => Propionate [cytosol]
- VMH PPAtex: Propionate [extracellular] => Propionate [periplasm]
- VMH PPAtm: Propionate [cytosol] => Propionate [mitochondrion]
- VMH PPAtrpp: Propionate [periplasm] => Propionate [cytosol]
